Nuclear receptors in lipid metabolism and toxicity
Organism: Gallus gallus. WikiPathways WP755.
This pathway was inferred from Homo sapiens pathway WP299(r21309)] with a 57% conversion rate.
Classified as: lipid metabolic pathway

Nuclear receptors are transcription factors that are activated upon binding to its ligands. Initially, they had been classified as classic endocrine nuclear hormone receptors and orphan receptors. However, further studies have led to the identification of lipid ligands for some of these adopted orphan receptors, which are responsible for lipid metabolism, storage or elimination. One of the characteristics of these receptors is that they act by forming heterodimers with retinoid X receptor (RXR). The receptors include peroxisome proliferators-Activated receptors (PPARs) for fatty acids, liver X receptor (LCR) for oxysterols, Farnesoid X receptors (FXR) for bile acids and steroid xenobiotic receptor/X receptor (SXR/PXR or Nsil2) for xenobiotics. Other orphan receptors also require RXR for its functions are vitamin D receptor (VDR) for vitamin D and retinoic acid receptor (RAR) for retinoid acids, although these receptors are not involved in lipid metabolism. Upon binding to various ligands, three classes of proteins are synthesized including lipid binding proteins, the ATP-binding cassette (ABC) transporters and cytochrome P450 member proteins which catalyzes lipid anabolism, metabolism and elimination.
In addition to lipid metabolism, some members of the cytochrome P450 family genes are responsible for activation of procarcinogens, detoxification of environmental toxins and metabolism of drugs and xenobiotics. In particular, CAR, Nsil2 and recently identified VDR are important in up-regulation of these cytochromes. Of all the human cytochrome P450 genes, only a few CYP1A2, CYP2C9, CYP2C19, CYP2D6, CYP2E1 and CYP3A4 account for most toxicity effects, specifically CYP3A is responsible for clearing approximately half of the clinically prescribed drugs. For instance, acetaminophen, one of the most commonly used drug, is toxic in high doses due to the activation of CAR and the drugs subsequent conversion to acetyl-p-benzoquinone imine (NAPQI) by CYP1A2, CYP2E1 and CYP3A.

Converted to human by GenMAPP.org

Interactions:
- Acetyl CoA leads to Fatty Acids
- Acetyl CoA leads to Isoprenoids
- Fatty Acids leads to PPARG
- Fatty Acids leads to PPARD
- Fatty Acids leads to PPARA
- Fatty Acids leads to DIET
- PPARG leads to (ABCA1, CYP4B1 (CYP4B7)) (dashed line)
- PPARD leads to ABCA1 (dashed line)
- PPARA leads to (CYP4B1 (CYP4B7), ABCB4, ABCD2, ABCD3) (dashed line)
- DIET leads to 1,25-Dihydroxy-Vitamins D3
- 1,25-Dihydroxy-Vitamins D3 leads to VDR
- VDR leads to (CYP2C9, CYP3A80 (CYP3A4), CYP2B6, CYP24A1) (dashed line)
- Isoprenoids leads to Lanosterol
- Lanosterol leads to 7-DehydroCholesterol
- 7-DehydroCholesterol leads to 1,25-Dihydroxy-Vitamins D3 (promoted by CYP27B1)
- 7-DehydroCholesterol leads to Cholesterol
- Cholesterol leads to Bile Acids (promoted by CYP7A1)
- Cholesterol leads to Oxysterol
- Cholesterol leads to Steroids
- Bile Acids leads to NR1H4
- NR1H4 leads to (ABCB11, CYP8B (CYP8B1), CYP7A1) (dashed line)
- Oxysterol leads to NR1H3
- NR1H3 leads to (ABCG5, ABCG1, CYP7A1, ABCA1, abcg6) (dashed line)
- Steroids leads to NR1I3
- Steroids leads to NR1I2
- NR1I3 leads to (CYP3A80 (CYP3A4), CYP1A2, ABCC3, CYP2B6, CYP2E1, CYP2C9) (dashed line)
- NR1I2 leads to (ABCC2, CYP3A80 (CYP3A4), ABCB1A, ABCB1 (ABCB1LA), CYP2C9) (dashed line)
- DIET leads to Retinoic acid
- DIET leads to Cholesterol
- DIET leads to Xenobiotics
- Retinoic acid leads to RARG
- Retinoic acid leads to RARA
- Retinoic acid leads to RARB
- RARG leads to CYP26A1 (dashed line)
- RARA leads to CYP26A1 (dashed line)
- RARB leads to CYP26A1 (dashed line)
- Xenobiotics leads to NR1I3
- Xenobiotics leads to NR1I2

Genes and proteins (25): ABCA1, CYP3A4, PPARA, ABCC2, PPARG, ABCB11, RARA, CYP8B1, CYP1A2, ABCG5, ABCG1, CYP26A1, NR1I3, VDR, ABCC3, CYP4B7, CYP7A1, RARB, CYP24A1, NR1H3, NR1H4, ABCD2, PPARD, ABCD3, ABCB1LA

Metabolites: Fatty Acids (CHEBI:35366), Steroids, Cholesterol, 7-DehydroCholesterol, 1,25-Dihydroxy-Vitamins D3, Bile Acids (CHEBI:3098), Retinoic acid (HMDB0001852), Acetyl CoA, Lanosterol (CHEBI:16521), Oxysterol, Isoprenoids (CHEBI:24913)

Notes on components:
- NR1H4: Farnesoid X-activated receptor